NAT1 (Homo sapiens): relations recorded in KEGG
The pairs below are inferred automatically from reactions and complexes. Any citations are for those, not for the pair itself.

NAT1 catalyses a step that follows the step catalysed by ACAA1 [PMID 6766863, 11330072]; DLAT; GCAT.
NAT1 catalyses a step that precedes the step catalysed by AACS [PMID 7061490, 9024171, 12623130, 19842618, 20102333, 23396451]; AASDHPPT [PMID 9024171, 11286508, 12815048, 19842618]; ACAA1 [PMID 6766863, 11330072]; AWAT2; CPT1A [PMID 9691089]; CPT1B [PMID 9344464]; CPT1C; CPT2 [PMID 1528846]; DLAT; ELOVL6; GCAT; SOAT1.